EC 3.4.21.34: plasma kallikrein (BRENDA) (part 5 of 5)
Reaction: selective cleavage of some Arg-/- and Lys-/- bonds, including Lys-/-Arg and Arg-/-Ser in (human) kininogen to release bradykinin

Post-translational modification:
- glycoprotein; Homo sapiens, Bos taurus [Heimark 1981, Tada 2001, Gozzo 2006, Bjoerkqvist 2013, Ottaiano 2017]
- proteolytic modification (prekallikrein is activated by factor XIIa); Homo sapiens [Sainz 2007]
- proteolytic modification (prekallikrein is synthesized in hepatocytes and other cell types and secreted to the blood, and proteolytically activated to kallikrein); Homo sapiens [Fink 2007]
- proteolytic modification (the plasma kallikrein/kinin system has two mechanisms for its activation: one that is dependent and another independent of factor XII, the latter is realized by autoactivation on a negatively charged artificial or biologic surface or by serine protease prolylcarboxypeptidase, a PK activator on endothelial cell surfaces, while factor XIIa performs proteolytic activation of the zymogen prekallikrein, overview); Homo sapiens [Schmaier 2008]

Variants:
- S559A (active site mutant); Homo sapiens [Li 2019]

Subunits:
- ? * 86000, SDS-PAGE, kallikrein II; Homo sapiens [Nagase 1981]
- ? * 88000, SDS-PAGE; Homo sapiens [Tada 1998]
- ? * 88000, SDS-PAGE, kallikrein I; Homo sapiens [Nagase 1981]
- ? * 98000, SDS-PAGE; Homo sapiens [Heber 1978]
- x * 52000 + x * 35000, the purified sample exhibits several bands on SDS-PAGE, and the most intense band is found to be the 52000 Da N-terminal subunit of kallikrein by mass spectrometric analysis, two other minor bands around 35000 Da are both C-terminal subunits of kallikrein; Homo sapiens [Saito 2008]
- x * 79500, prekallikrein, calculated from amino acid sequence; Homo sapiens [Bjoerkqvist 2013]
- x * 85000-88000, nonreducing SDS-PAGE, x * 33000-36000, light chain, + x * 41000, heavy chain, reducing SDS-PAGE; Homo sapiens [Gozzo 2002]
- x * 86000-88000, SDS-PAGE; Homo sapiens [Hayashi 2002, Ottaiano 2017]
- x * 88000; Homo sapiens [Gozzo 2006]
- x * 88000, prekallikrein, SDS-PAGE, x * 33000, kallikrein light chain, SDS-PAGE, x * 55000, kallikrein heavy chain, SDS-PAGE; Homo sapiens [Cerf 2000]
- dimer (1 * 43000, 1 * 33000, SDS-PAGE); Homo sapiens [Van der Graaf 1982]
- monomer (1 * 86000-88000, SDS-PAGE); Mus musculus [Renne 2012]
- monomer (1 * 88000, SDS-PAGE); Homo sapiens [Tada 2001]
- trimer (1 * 36000, 1 * 28000, 1 * 22000, SDS-PAGE with reduction, 3 chains); Homo sapiens [Nagase 1981]
- x * 35000, amino acid sequence determination and SDS-PAGE; Schistosoma mansoni [Cocude 1999]

Molecular weight:
- 163000 Da (sedimentation equilibrium, kallikrein II); Homo sapiens [Colman 1976]
- 22000 Da (1 * 36000, 1 * 28000, 1 * 22000, SDS-PAGE with reduction, 3 chains); Homo sapiens [Nagase 1981]
- 28000 Da (1 * 36000, 1 * 28000, 1 * 22000, SDS-PAGE with reduction, 3 chains); Homo sapiens [Nagase 1981]
- 33000 Da (1 * 43000, 1 * 33000, SDS-PAGE); Homo sapiens [Van der Graaf 1982]
- 33000 Da (x * 88000, prekallikrein, SDS-PAGE, x * 33000, kallikrein light chain, SDS-PAGE, x * 55000, kallikrein heavy chain, SDS-PAGE); Homo sapiens [Cerf 2000]
- 35000 Da (x * 52000 + x * 35000, the purified sample exhibits several bands on SDS-PAGE, and the most intense band is found to be the 52000 Da N-terminal subunit of kallikrein by mass spectrometric analysis, two other minor bands around 35000 Da are both C-terminal subunits of kallikrein); Homo sapiens [Saito 2008]
- 35000 x * 35000, amino acid sequence determination and SDS-PAGE; Schistosoma mansoni [Cocude 1999]
- 36000 Da (1 * 36000, 1 * 28000, 1 * 22000, SDS-PAGE with reduction, 3 chains); Homo sapiens [Nagase 1981]
- 41000 Da (x * 85000-88000, nonreducing SDS-PAGE, x * 33000-36000, light chain, + x * 41000, heavy chain, reducing SDS-PAGE); Homo sapiens [Gozzo 2002]
- 43000 Da (1 * 43000, 1 * 33000, SDS-PAGE); Homo sapiens [Van der Graaf 1982]
- 52000 Da (x * 52000 + x * 35000, the purified sample exhibits several bands on SDS-PAGE, and the most intense band is found to be the 52000 Da N-terminal subunit of kallikrein by mass spectrometric analysis, two other minor bands around 35000 Da are both C-terminal subunits of kallikrein); Homo sapiens [Saito 2008]
- 55000 Da (x * 88000, prekallikrein, SDS-PAGE, x * 33000, kallikrein light chain, SDS-PAGE, x * 55000, kallikrein heavy chain, SDS-PAGE); Homo sapiens [Cerf 2000]
- 79500 Da (x * 79500, prekallikrein, calculated from amino acid sequence); Homo sapiens [Bjoerkqvist 2013]
- 82000 Da (sedimentation equilibrium); Bos taurus [Heimark 1981]
- 85000 Da (gel filtration, main peak); Homo sapiens [Briseid 2002]
- 86000 Da (? * 86000, SDS-PAGE, kallikrein II); Homo sapiens [Nagase 1981]
- 86150 Da (MALDI TOF mass spectroscopy); Homo sapiens [Tada 2001]
- 88000 Da (1 * 88000, SDS-PAGE); Homo sapiens [Tada 2001]
- 88000 Da (? * 88000, SDS-PAGE); Homo sapiens [Tada 1998]
- 88000 Da (? * 88000, SDS-PAGE, kallikrein I); Homo sapiens [Nagase 1981]
- 88000 Da (x * 88000); Homo sapiens [Gozzo 2006]
- 88000 Da (x * 88000, prekallikrein, SDS-PAGE, x * 33000, kallikrein light chain, SDS-PAGE, x * 55000, kallikrein heavy chain, SDS-PAGE); Homo sapiens [Cerf 2000]
- 95000 Da (gel filtration); Homo sapiens, Bos taurus [Colman 1976, Sampaio 1974]
- 98000 Da (? * 98000, SDS-PAGE); Homo sapiens [Heber 1978]
- 99800 Da (sedimentation equilibrium, kallikrein I); Homo sapiens [Colman 1976]

pH optimum:
- 7 (assay at); Homo sapiens [Dulinski 2003]
- 7.4 (assay at); Homo sapiens [Tada 2001, Isawa 2007]
- 7.4-7.8 (assay at); Homo sapiens [Hayashi 2002]
- 7.5 (assay at); Homo sapiens [Peek 2002]
- 7.65; Homo sapiens [Colman 1976]
- 7.8 (assay at); Homo sapiens [Parthasarathy 2002]
- 8 (assay at); Homo sapiens, Rattus norvegicus [Almeida 2000, Oliva 2001a, Gozzo 2002, Gozzo 2006]
- 8.8; Bos taurus [Colman 1976]

Temperature optimum:
- 22-25 °C (assay at); Homo sapiens [Parthasarathy 2002]
- 37 assay at; Homo sapiens [Oliva 2001b]
- 37 °C (assay at); Homo sapiens, Sus scrofa, Lachesis muta, Rattus norvegicus [Van der Graaf 1982, Oliva 1999, Diniz 1992, Almeida 2000, Oliva 2001a, Dulinski 2003, Tada 2001, Fukumizu 1999, Okada 2000, Hayashi 2002, Gozzo 2002, Peek 2002, Gozzo 2006, Isawa 2007, Govers-Riemslag 2007]

pI:
- 8.59 (calculated from amino acid sequence); Homo sapiens [Bjoerkqvist 2013]

Stability:
- IgG stabilizes; Homo sapiens [Colman 1976]
- stable to freezing and thawing; Homo sapiens [Colman 1976]

Storage:
- -50°C, stable for several months; Homo sapiens [Colman 1976]

Crystal structure:
- apoenzyme and in complex with mupain-1-16, sitting drop vapor diffusion method, using 25% (w/v) poly(ethylene glycol) 3350, 0.1 M Tris-HCl pH8.5, 0.1 M NaCl; Mus musculus [Xu 2018]
- enzyme bound to inhibitor, hanging drop vapor diffusion method, using 0.2 M potassium dihydrogen phosphate, 23% (w/v) PEG3350; Homo sapiens [Partridge 2019]
- in complex with human IgG1 monoclonal antibody DX-2930, hanging drop vapor diffusion method, using 0.1 M Bis-Tris, pH 6.5, 20% (w/v) PEG 5000 MME; Homo sapiens [Kenniston 2014]
- protease domain recombinantly expressed in Pichia pastoris or in the baculovirus/Sf9 system. Structure for the endoglycosidase H-deglycosylated protease domain produced from Pichia pastoris is determined at 1.4 A. Structure for the mutagenically deglycosylated form produced from Sf9 cells is determined at 1.4 A; Homo sapiens [Tang 2005]
- sitting drop vapor diffusion method, using 0.1 M carboxylic acids, 0.1 M HEPES/MOPS pH 7.5, 12.5% (v/v) 2-methyl-2,4-pentanediol, 12.5% (w/v) PEG1000, 12.5% (w/v) PEG3350 and a drop containing 0.1 M carboxylic acids, 0.1 M Tris/Bicine pH 8.5, 20% (w/v) PEG 500 MME; Homo sapiens [Li 2019]

Cloning:
- expressed in Drosophila S2 cells; Homo sapiens [Li 2019]
- expressed in Pichia pastoris strain, X-33; Mus musculus [Xu 2018]
- expression of the protease domain in Pichia pastoris as a heterologously glycosylated zymogen that is activated by limited trypsin digestion and treated with endoglycosidase H deglycosidase to reduce heterogeneity from the glycosylation. In the baculovirus/Sf9 system, homogenous, crystallizable, and nonglycosylated protein is expressed after mutagenizing three asparagines to glutamate. The activity of the catalytic domain is similar to that of the full-length protein; Homo sapiens [Tang 2005]
- screening of genomic library, DNA and amino acid sequence determination and analysis; Schistosoma mansoni [Cocude 1999]

Purification:
- 466fold from plasma, affinity chromatography with inhibitor PKSI-527, i.e. trans-4-aminomethylcyclohexanecarbonyl-L-phenylalanyl-4-aminophenyl acetic acid, as ligand; Homo sapiens [Tada 2001]
- 48fold, affinity chromatography on soybean trypsin inhibitor-resin; Homo sapiens [Gozzo 2002]
- copurifies with IgG3 in an inactive complex, but can be separated, 2 activity peaks in gel filtration: peak 1 is kallikrein complexed with factor XI, peak 2 is the main one and uncomplexed enzyme; Homo sapiens [Briseid 2002]
- dermatan sulfate affinity chromatography and hydroxyapatite column chromatography; Homo sapiens [Saito 2008]
- Ni-Sepharose column chromatography and Superdex S200 gel filtration; Homo sapiens [Li 2019]
- prekallikrein; Homo sapiens, Bos taurus [Heimark 1981]
- protease domain recombinantly expresed in Pichia pastoris or in the baculovirus/Sf9 system; Homo sapiens [Tang 2005]
- SP Sepharose column chromatography and Superdex 75 gel filtration; Mus musculus [Xu 2018]

Application:
- medicine (DX-88 has a strong neuroprotective effect in the early phases of brain ischemia preventing reperfusion injury and indicates that inhibition of plasma kallikrein may be useful tool in the strategy aimed at reducing the detrimental effects linked to reperfusion); Mus musculus [Storini 2006]
- medicine (enzyme inhibition can decrease blood-brain barrier damage and cell invasion during neuroinflammation and may offer a strategy for the treatment of multiple sclerosis); Homo sapiens [Goebel 2019]
- medicine (porcine pancreatic kallikrein is absorbed after oral administration and to exert its pharmacological action via kinins produced by kininogen degradation in dogs); Sus scrofa [Yasuda 2011]
- medicine (targeting plasma kallikrein may offer a strategy for prevention or treatment of thrombosis); Mus musculus [Renne 2012]
- pharmacology (design of specific inhibitors for proteases like plasma kallikrein, but not protein C, to diminish the complement hydrolysis and coagulation during sepsis); Homo sapiens [Sulikowski 2002]

Names used:
- alpha-KAL; Homo sapiens [Motta 2017]
- HPK; Homo sapiens [Almeida 2000]
- Kal; Homo sapiens [Motta 2017]
- kallikrein; Homo sapiens [Abid 2009]
- kallikrein B; Homo sapiens [Lieb 2015]
- KLK13; Homo sapiens [Planque 2008]
- KLK2; Homo sapiens [Planque 2008]
- KLK3; Homo sapiens [Planque 2008]
- KLK4; Homo sapiens [Planque 2008]
- KLK5; Homo sapiens [Planque 2008]
- KLKb1; Homo sapiens, Mus musculus [Sexton 2009, Koumandou 2013, Pathak 2013, Feener 2013, Lieb 2015, Fischer 2019, Li 2019]
- PK; Homo sapiens [Tada 2001, Okada 2000, Oliva 2001b, Gozzo 2002, Cerf 2000, Briseid 2002]
- PKA; Mus musculus, Homo sapiens [Schmaier 2018, Li 2019]
- PKal; Mus musculus, Homo sapiens, Rattus norvegicus, Macaca fascicularis [Lilla 2009, Stoop 2010, Kenniston 2014, Partridge 2019]
- PKKS; Homo sapiens [Pnitz 2009]
- plasma beta-kallikrein; Homo sapiens [Briseid 2002]
- plasma kallikrein; Homo sapiens [Rosatelli 2005, Sexton 2009, Stoop 2010, Abid 2009, Almeida 2010, Earl 2011, Vergiliana 2010]
- plasma kallikreinkinin system; Homo sapiens [Pnitz 2009]
- plasma KK; Homo sapiens [Abdallah 2010]
- plasma PK; Mus musculus, Homo sapiens [Schmaier 2018]
- Plasma prekallikrein (precursor); Homo sapiens [Ottaiano 2017]
- plasma prokallikrein (zymogen); Mus musculus [Renne 2012]
- porcine pancreatic kallikrein; Sus scrofa [Yasuda 2011]
- PPK; Homo sapiens, Sus scrofa [Fink 2007, Vergiliana 2010, Yasuda 2011, Baeriswyl 2012]
- PPK (i.e. plasma prekallikrein); Homo sapiens [Cerf 2000]
- PPK (precursor); Homo sapiens [Ottaiano 2017]
- prekallikrein (precursor); Mus musculus, Homo sapiens [Schmaier 2018]
- prekallikrein (zymogen form of plasma kallikrein); Homo sapiens [Veronez 2014]
- RPK; Rattus norvegicus [Almeida 2000]
- serum kallikrein; Homo sapiens [Planque 2008]
- SmSP1; Schistosoma mansoni [Cocude 1999]

Organism:
- purified enzyme; Homo sapiens [Oliva 2001b]

pH Optimum:
- 8 assay at; Homo sapiens [Oliva 2001b]

Ki (mM):
- 0.00000035 specific serine protease inhibitor protein from Bauhinia bauhinoides seeds pH 8.0, 37°C; Homo sapiens [Oliva 2001b]

References:
[Nagase 1981] Nagase, H.; Barrett, A.J. Human plasma kallikrein (1981), Biochem. J., 193, 187-192.
[Van der Graaf 1982] Van der Graaf, F.; Tans, G.; Bouma, B.N.; Griffin, J.H. Isolation and functional properties of the heavy and light chains of human plasma kallikrein (1982), J. Biol. Chem., 257, 14300-14305.
[Heber 1978] Heber, H.; Geiger, R.; Heimburger, N. Human plasma kallikrein: Purification, enzyme characterization and quantitative determination in plasma (1978), Hoppe-Seyler's Z. Physiol. Chem., 359, 659-669.
[Colman 1976] Colman, R.W.; Bagdasarian, A. Human kallikrein and prekallikrein (1976), Methods Enzymol., 45, 303-322.
[Sampaio 1974] Sampaio, C.; Wong, S.C.; Shaw, E. Human plasma kallikrein (1974), Arch. Biochem. Biophys., 165, 133-139.
[Oliva 1999] Oliva, M.L.V.; Andrade, S.; Batista, I.F.C.; Sampaio, M.U.; Juliano, M.; Fritz, H.; Auerswald, E.A.; Sampaio, C.A.M. Human plasma kallikrein and tissue kallikrein binding to a substrate based on the reactive site of a factor Xa inhibitor isolates from Bauhinia ungulata seeds (1999), Immunopharmacology, 45, 145-149.
[Diniz 1992] Diniz, M.R.V.; Oliveira, E.B. Purification and properties of a kininogenin from the venom of Lachesis muta (bushmaster) (1992), Toxicon, 30, 247-258.
[Tada 1998] Tada, M.; Wanaka, K.; Okamoto, S.; Okamoto, U.; Nakaya, Y.; Horie, N.; Hijkata-Okunomiya, A.; Tsuda, Y.; Okada, Y. Purification method for human plasma kallikrein by a new affinity chromatography (1998), Biol. Pharm. Bull., 21, 105-108.
[Heimark 1981] Heimark, R.L.; Davie, E.W. Bovine and human plasma prekallikrein (1981), Methods Enzymol., 80, 157-173.
[Parthasarathy 2002] Parthasarathy, N.; Torti, S.V.; Torti, F.M. Ferritin binds to light chain of human H-kininogen and inhibits kallikrein-mediated bradykinin release (2002), Biochem. J., 365, 279-286.
[Almeida 2000] Almeida, P.C.; Chagas, J.R.; Cezari, M.H.; Juliano, M.A.; Juliano, L. Hydrolysis by plasma kallikrein of fluorogenic peptides derived from prorenin processing site (2000), Biochim. Biophys. Acta, 1479, 83-90.
[Oliva 2001a] Oliva, M.L.; Santomauro-Vaz, E.M.; Andrade, S.A.; Juliano, M.A.; Pott, V.J.; Sampaio, M.U.; Sampaio, C.A. Synthetic peptides and fluorogenic substrates related to the reactive site sequence of Kunitz-type inhibitors isolated from Bauhinia: interaction with human plasma kallikrein (2001), Biol. Chem., 382, 109-113.
[Dulinski 2003] Dulinski, R.; Suder, P.; Guevara-Lora, I.; Rapala-Kozik, M.; Potempa, J.; Silberring, J.; Imamura, T.; Travis, J.; Kozik, A. Attenuated kinin release from human neutrophil elastase-pretreated kininogens by tissue and plasma kallikreins (2003), Biol. Chem., 384, 929-937.
[Tada 2001] Tada, M.; Tsuda, Y.; Wanaka, K.; Hijikata-Okunomiya, A.; Horie, N.; Okamoto, U.; Okamoto, S.; Okada, Y. Isolation of plasma kallikrein by high efficiency affinity chromatography and its characterization (2001), Biol. Pharm. Bull., 24, 520-524.
[Fukumizu 1999] Fukumizu, A.; Tsuda, Y.; Wanaka, K.; Tada, M.; Okamoto, S.; Hijikata-Okunomiya, A.; Okada, Y. Amino acids and peptides. LIII. Synthesis and biological activities of some pseudo-peptide analogs of PKSI-527, a plasma kallikrein selective inhibitor: the importance of the peptide backbone (1999), Chem. Pharm. Bull., 47, 1141-1144.
[Okada 2000] Okada, Y.; Tsuda, Y.; Tada, M.; Wanaka, K.; Okamoto, U.; Hijikata-Okunomiya, A.; Okamoto, S. Development of potent and selective plasmin and plasma kallikrein inhibitors and studies on the structure-activity relationship (2000), Chem. Pharm. Bull., 48, 1964-1972.
[Oliva 2001b] Oliva, M.L.; Mendes, C.R.; Santomauro-Vaz, E.M.; Juliano, M.A.; Mentele, R.; Auerswald, E.A.; Sampaio, M.U.; Sampaio, C.A. Bauhinia bauhinioides plasma kallikrein inhibitor: interaction with synthetic peptides and fluorogenic peptide substrates related to the reactive site sequence (2001), Curr. Med. Chem., 8, 977-984.
[Hayashi 2002] Hayashi, J.; Salomon, D.R.; Hugli, T.E. Elevated kallikrein activity in plasma from stable liver transplant recipients (2002), Int. Immunopharmacol., 2, 1667-1680.
[Gozzo 2002] Gozzo, A.J.; Nunes, V.A.; Carmona, A.K.; Nader, H.B.; von Dietrich, C.P.; Silveira, V.L.; Shimamoto, K.; Ura, N.; Sampaio, M.U.; Sampaio, C.A.; Araujo, M.S. Glycosaminoglycans affect the action of human plasma kallikrein on kininogen hydrolysis and inflammation (2002), Int. Immunopharmacol., 2, 1861-1865.
[Peek 2002] Peek, M.; Moran, P.; Mendoza, N.; Wickramasinghe, D.; Kirchhofer, D. Unusual proteolytic activation of pro-hepatocyte growth factor by plasma kallikrein and coagulation factor XIa (2002), J. Biol. Chem., 277, 47804-47809.
[Cerf 2000] Cerf, M.E.; Raidoo, D.M. Immunolocalization of plasma kallikrein in human brain (2000), Metab. Brain Dis., 15, 315-323.
[Cocude 1999] Cocude, C.; Pierrot, C.; Cetre, C.; Fontaine, J.; Godin, C.; Capron, A.; Khalife, J. Identification of a developmentally regulated Schistosoma mansoni serine protease homologous to mouse plasma kallikrein and human factor I (1999), Parasitology, 118, 389-396.
[Sulikowski 2002] Sulikowski, T.; Bauer, B.A.; Patston, P.A. alpha1-Proteinase inhibitor mutants with specificity for plasma kallikrein and C1s but not C1 (2002), Protein Sci., 11, 2230-2236.
[Briseid 2002] Briseid, K.; Johannesen, S. Part of purified human plasma kallikrein removed together with a remaining IgG fraction - immunoblot experiments and functional tests (2002), Scand. J. Clin. Lab. Invest., 62, 21-24.
[Rosatelli 2005] Rosatelli, T.B.; Roselino, A.M.; Dellalibera-Joviliano, R.; Reis, M.L.; Donadi, E.A. Increased activity of plasma and tissue kallikreins, plasma kininase II and salivary kallikrein in pemphigus foliaceus (fogo selvagem) (2005), Br. J. Dermatol., 152, 650-657.
[Tang 2005] Tang, J.; Yu, C.L.; Williams, S.R.; Springman, E.; Jeffery, D.; Sprengeler, P.A.; Estevez, A.; Sampang, J.; Shrader, W.; Spencer, J.; Young, W.; McGrath, M.; Katz, B.A. Expression, crystallization, and three-dimensional structure of the catalytic domain of human plasma kallikrein (2005), J. Biol. Chem., 280, 41077-41089.
[Storini 2006] Storini, C.; Bergamaschini, L.; Gesuete, R.; Rossi, E.; Maiocchi, D.; De Simoni, M.G. Selective inhibition of plasma kallikrein protects brain from reperfusion injury (2006), J. Pharmacol. Exp. Ther., 318, 849-854.
[Gozzo 2006] Gozzo, A.J.; Nunes, V.A.; Cruz-Silva, I.; Carmona, A.K.; Nader, H.B.; Faljoni-Alario, A.; Sampaio, M.U.; Araujo, M.S. Heparin modulation of human plasma kallikrein on different substrates and inhibitors (2006), Biol. Chem., 387, 1129-1138.
[Fink 2007] Fink, E.; Bhoola, K.D.; Snyman, C.; Neth, P.; Figueroa, C.D. Cellular expression of plasma prekallikrein in human tissues (2007), Biol. Chem., 388, 957-963.
[Isawa 2007] Isawa, H.; Orito, Y.; Jingushi, N.; Iwanaga, S.; Morita, A.; Chinzei, Y.; Yuda, M. Identification and characterization of plasma kallikrein-kinin system inhibitors from salivary glands of the blood-sucking insect Triatoma infestans (2007), FEBS J., 274, 4271-4286.
[Schmaier 2008] Schmaier, A.H. Assembly, activation, and physiologic influence of the plasma kallikrein/kinin system (2008), Int. Immunopharmacol., 8, 161-165.
[Govers-Riemslag 2007] Govers-Riemslag, J.W.; Smid, M.; Cooper, J.A.; Bauer, K.A.; Rosenberg, R.D.; Hack, C.E.; Hamulyak, K.; Spronk, H.M.; Miller, G.J.; ten Cate, H. The plasma kallikrein-kinin system and risk of cardiovascular disease in men (2007), J. Thromb. Haemost., 5, 1896-1903.
[Sainz 2007] Sainz, I.M.; Pixley, R.A.; Colman, R.W. Fifty years of research on the plasma kallikrein-kinin system: from protein structure and function to cell biology and in-vivo pathophysiology (2007), Thromb. Haemost., 98, 77-83.
[Saito 2008] Saito, A. Plasma kallikrein is activated on dermatan sulfate and cleaves factor H (2008), Biochem. Biophys. Res. Commun., 370, 646-650.
[Planque 2008] Planque, C.; Li, L.; Zheng, Y.; Soosaipillai, A.; Reckamp, K.; Chia, D.; Diamandis, E.P.; Goodglick, L. A multiparametric serum kallikrein panel for diagnosis of non-small cell lung carcinoma (2008), Clin. Cancer Res., 14, 1355-1362.
[Lilla 2009] Lilla, J.N.; Joshi, R.V.; Craik, C.S.; Werb, Z. Active plasma kallikrein localizes to mast cells and regulates epithelial cell apoptosis, adipocyte differentiation and stromal remodeling during mammary gland involution (2009), J. Biol. Chem., 284, 13792-13803.
[Sexton 2009] Sexton, D.J.; Chen, T.; Martik, D.; Kuzmic, P.; Kuang, G.; Chen, J.; Nixon, A.E.; Zuraw, B.L.; Forteza, R.M.; Abraham, W.M.; Wood, C.R. Specific inhibition of tissue kallikrein 1 with a human monoclonal antibody reveals a potential role in airway diseases (2009), Biochem. J., 422, 383-392.
[Stoop 2010] Stoop, A.A.; Joshi, R.V.; Eggers, C.T.; Craik, C.S. Analysis of an engineered plasma kallikrein inhibitor and its effect on contact activation (2010), Biol. Chem., 391, 425-433.
[Abid 2009] Abid, K.; Rochat, B.; Lassahn, P.G.; Stoecklin, R.; Michalet, S.; Brakch, N.; Aubert, J.F.; Vatansever, B.; Tella, P.; De Meester, I.; Grouzmann, E. Kinetic study of neuropeptide Y (NPY) proteolysis in blood and identification of NPY3-35: a new peptide generated by plasma kallikrein (2009), J. Biol. Chem., 284, 24715-24724.
[Pnitz 2009] Pnitz, V.; Govers-Riemslag, J.; Brgger-Andersen, T.; Ten Cate, H.; Nilsen, D. Inhibitor complexes of the plasma kallikrein-kinin system and outcome prediction in patients following admission for chest pain (2009), J. Thromb. Haemost., 7, 1231-1233.
[Almeida 2010] Almeida, S.S.; Barros, C.C.; Moraes, M.R.; Russo, F.J.; Haro, A.S.; Rosa, T.S.; Alves, M.F.; Pesquero, J.B.; Carmona, A.K.; Bacurau, R.F.; Araujo, R.C. Plasma Kallikrein and Angiotensin I-converting enzyme N- and C-terminal domain activities are modulated by the insertion/deletion polymorphism (2010), Neuropeptides, 44, 139-143.
[Earl 2011] Earl, S.T.; Richards, R.; Johnson, L.A.; Flight, S.; Anderson, S.; Liao, A.; de Jersey, J.; Masci, P.P.; Lavin, M.F. Identification and characterisation of Kunitz-type plasma kallikrein inhibitors unique to Oxyuranus sp. snake venoms (2011), Biochimie, 94, 365-373.
[Vergiliana 2010] Vergiliana, J.F.; Asokananthan, N.; Stewart, G.A. Activation of the plasma kallikrein-kinin system on human lung epithelial cells (2010), Biol. Chem., 391, 1067-1077.
[Yasuda 2011] Yasuda, Y.; Lu, Z.; Kato, N.; Jomori, T. Change in blood kinin and plasma porcine pancreatic kallikrein concentrations after oral administration of kallikrein formulation in dog (2011), Biol. Pharm. Bull., 34, 1518-1521.
[Abdallah 2010] Abdallah, R.T.; Keum, J.S.; El-Shewy, H.M.; Lee, M.H.; Wang, B.; Gooz, M.; Luttrell, D.K.; Luttrell, L.M.; Jaffa, A.A. Plasma kallikrein promotes epidermal growth factor receptor transactivation and signaling in vascular smooth muscle through direct activation of protease-activated receptors (2010), J. Biol. Chem., 285, 35206-35215.
[Baeriswyl 2012] Baeriswyl, V.; Rapley, H.; Pollaro, L.; Stace, C.; Teufel, D.; Walker, E.; Chen, S.; Winter, G.; Tite, J.; Heinis, C. Bicyclic peptides with optimized ring size inhibit human plasma kallikrein and its orthologues while sparing paralogous proteases (2012), ChemMedChem, 7, 1173-1176.
[Kenniston 2014] Kenniston, J.; Faucette, R.; Martik, D.; Comeau, S.; Lindberg, A.; Kopacz, K.; Conley, G.; Chen, J.; Viswanathan, M.; Kastrapeli, N.; Cosic, J.; Mason, S.; DiLeo, M.; Abendroth, J.; Kuzmic, P.; Ladner, R.; Edwards, T.; TenHoor, C.; Adelman, B.; Nixon, A.; Inhibition of plasma kallikrein by a highly specific active site blocking antibody (2014), J. Biol. Chem., 289, 23596-23608.
[Koumandou 2013] Koumandou, V.L.; Scorilas, A. Evolution of the plasma and tissue kallikreins, and their alternative splicing isoforms (2013), PLoS ONE, 8, e68074.
[Veronez 2014] Veronez, C.L.; Nascimento, F.D.; Melo, K.R.; Nader, H.B.; Tersariol, I.L.; Motta, G. The involvement of proteoglycans in the human plasma prekallikrein interaction with the cell surface (2014), PLoS ONE, 9, e91280.
[Renne 2012] Renne, T.; Gruber, A. Plasma kallikrein: Novel functions for an old protease (2012), Thromb. Haemost., 107, 1012-1013.
[Bjoerkqvist 2013] Bjoerkqvist, J.; Jaemsae, A.; Renne, T. Plasma kallikrein: the bradykinin-producing enzyme (2013), Thromb. Haemost., 110, 399-407.
[Pathak 2013] Pathak, M.; Wong, S.S.; Dreveny, I.; Emsley, J. Structure of plasma and tissue kallikreins (2013), Thromb. Haemost., 110, 423-433.
[Feener 2013] Feener, E.P.; Zhou, Q.; Fickweiler, W. Role of plasma kallikrein in diabetes and metabolism (2013), Thromb. Haemost., 110, 434-441.
[Ottaiano 2017] Ottaiano, T.F.; Andrade, S.S.; de Oliveira, C.; Silva, M.C.C.; Buri, M.V.; Juliano, M.A.; Girao, M.J.B.C.; Sampaio, M.U.; Schmaier, A.H.; Wlodawer, A.; Maffei, F.H.A.; Oliva, M.L.V. Plasma kallikrein enhances platelet aggregation response by subthreshold doses of ADP (2017), Biochimie, 135, 72-81 .
[Lieb 2015] Lieb, W.; Chen, M.; Teumer, A.; De Boer, R.; Lin, H.; Fox, E.; Musani, S.; Wilson, J.; Wang, T.; Voelzke, H.; Petersen, A.; Meisinger, C.; Nauck, M.; Schlesinger, S.; Li, Y.; Menard, J.; Hercberg, S.; Wichmann, H.; Voelker, U.; Rawal, R.; Bidlingmaier, M. Genome-wide meta-analyses of plasma renin activity and concentration reveal association with the kininogen 1 and prekallikrein genes (2015), Circ. Cardiovasc. Genet., 8, 131-140 .
[Fischer 2019] Fischer, C.; Lamer, T.; Wang, W.; McKinnie, S.M.K.; Iturrioz, X.; Llorens-Cortes, C.; Oudit, G.Y.; Vederas, J.C. Plasma kallikrein cleaves and inactivates apelin-17 Palmitoyl- and PEG-extended apelin-17 analogs as metabolically stable blood pressure-lowering agents (2019), Eur. J. Med. Chem., 166, 119-124 .
[Xu 2018] Xu, M.; Chen, Y.; Xu, P.; Andreasen, P.A.; Jiang, L.; Li, J.; Huang, M. Crystal structure of plasma kallikrein reveals the unusual flexibility of the S1 pocket triggered by Glu217 (2018), FEBS Lett., 592, 2658-2667 .
[Schmaier 2018] Schmaier, A.H. Plasma prekallikrein its role in hereditary angioedema and health and disease (2018), Front. Med., 5, 3-3 .
[Motta 2017] Motta, G.; Tersariol, I.L.S. Modulation of the plasma kallikrein-kinin system proteins performed by heparan sulfate proteoglycans (2017), Front. Physiol., 8, 481 .
[Partridge 2019] Partridge, J.R.; Choy, R.M.; Silva-Garcia, A.; Yu, C.; Li, Z.; Sham, H.; Metcalf, B. Structures of full-length plasma kallikrein bound to highly specific inhibitors describe a new mode of targeted inhibition (2019), J. Struct. Biol., 206, 170-182 .
[Li 2019] Li, C.; Voos, K.M.; Pathak, M.; Hall, G.; McCrae, K.R.; Dreveny, I.; Li, R.; Emsley, J. Plasma kallikrein structure reveals apple domain disc rotated conformation compared to factor XI (2019), J. Thromb. Haemost., 17, 759-770 .
[Goebel 2019] Goebel, K.; Asaridou, C.M.; Merker, M.; Eichler, S.; Herrmann, A.M.; Geuss, E.; Ruck, T.; Schuengel, L.; Groeneweg, L.; Narayanan, V.; Schneider-Hohendorf, T.; Gross, C.C.; Wiendl, H.; Kehrel, B.E.; Kleinschnitz, C.; Meuth, S.G. Plasma kallikrein modulates immune cell trafficking during neuroinflammation via PAR2 and bradykinin release (2019), Proc. Natl. Acad. Sci. USA, 116, 271-276 .